Reaction: hypothiocyanous acid [side 1] = hypothiocyanous acid [side 2]
Mass and charge balanced. Transport between compartments.

The same reaction in each source database:
- BiGG: Hypothiocyanite [model boundary] = Hypothiocyanite [extracellular]

Names: Hypothiocyanite exchange

Source identifiers: BiGG EX_CE2011_e
MetaNetX MNXR142861
